LEU9 (SGD:S000005634)
Organism: Saccharomyces cerevisiae S288C
Type: Gene Ontology causal activity model

Annotated activities:
- LEU9 has 2-isopropylmalate synthase activity [direct assay: PMID 25841022]
- LEU9 acts in L-leucine biosynthetic process [genetic interaction: PMID 10790691]
- LEU9 has protein binding; input LEU4 [physical interaction: PMID 25841022]
- LEU9 has zinc ion binding [automatically integrated combinatorial: PMID 30358795]
Other statements:
- LEU9 (located in mitochondrion) [high throughput direct assay: PMID 16823961]